ACSL1: pathway-derived functional interactions
Reactome functional interaction network. Organism: Homo sapiens.

ACSL1 is acted on by [expression control] PPARA.